Thiamine diphosphate biosynthesis in Rubrobacter xylanophilus (strain DSM 9941 / JCM 11954 / NBRC 16129 / PRD-1)

Class: Cofactor biosynthesis

Sub-pathway: 4-methyl-5-(2-phosphoethyl)-thiazole from 5-(2-hydroxyethyl)-4-methylthiazole
Step 1 of 1: Hydroxyethylthiazole kinase, gene thiM (Rxyl_2790), UniProt Q1ASC4, EC 2.7.1.50
  5-(2-hydroxyethyl)-4-methylthiazole + ATP = 4-methyl-5-(2-phosphooxyethyl)-thiazole + ADP + H(+) [RHEA:24212]
  Cofactors: Mg(2+)
  Function: Catalyzes the phosphorylation of the hydroxyl group of 4-methyl-5-beta-hydroxyethylthiazole (THZ).
  Evidence for the pathway: by sequence model
